Pegoterate (USAN/INN)
KEGG drug D05391

[Properties]
Formula: (C10H8O4)n

[Efficacy]
Pharmaceutic aid (suspending)

[Comment]
Same as: C21451

[Cross-references]
CAS: 9003-68-3 25038-59-9
PubChem: 47207067
NIKKAJI: J611.074F
